Organism: Acidothermus cellulolyticus (strain ATCC 43068 / DSM 8971 / 11B)

Sub-pathway: isopentenyl diphosphate from 1-deoxy-D-xylulose 5-phosphate
Step 4 of 6: 2-C-methyl-D-erythritol 2,4-cyclodiphosphate synthase, gene ispF (Acel_0081), UniProt A0LQZ7, EC 4.6.1.12
  4-CDP-2-C-methyl-D-erythritol 2-phosphate = 2-C-methyl-D-erythritol 2,4-cyclic diphosphate + CMP [RHEA:23864]
  Cofactors: a divalent metal cation
  Evidence for the pathway: by sequence model
Step 5 of 6: 4-hydroxy-3-methylbut-2-en-1-yl diphosphate synthase (flavodoxin), gene ispG (Acel_1522), UniProt A0LV34, EC 1.17.7.3
  (2E)-4-hydroxy-3-methylbut-2-enyl diphosphate + oxidized [flavodoxin] + H2O + 2 H(+) = 2-C-methyl-D-erythritol 2,4-cyclic diphosphate + reduced [flavodoxin] [RHEA:43604]
  Cofactors: [4Fe-4S] cluster
  Function: Converts 2C-methyl-D-erythritol 2,4-cyclodiphosphate (ME-2,4cPP) into 1-hydroxy-2-methyl-2-(E)-butenyl 4-diphosphate.
  Evidence for the pathway: by sequence model
Step 6 of 6: 4-hydroxy-3-methylbut-2-enyl diphosphate reductase, gene ispH (Acel_1858), UniProt A0LW20, EC 1.17.7.4
  isopentenyl diphosphate + 2 oxidized [2Fe-2S]-[ferredoxin] + H2O = (2E)-4-hydroxy-3-methylbut-2-enyl diphosphate + 2 reduced [2Fe-2S]-[ferredoxin] + 2 H(+) [RHEA:24488]
  dimethylallyl diphosphate + 2 oxidized [2Fe-2S]-[ferredoxin] + H2O = (2E)-4-hydroxy-3-methylbut-2-enyl diphosphate + 2 reduced [2Fe-2S]-[ferredoxin] + 2 H(+) [RHEA:24825]
  Cofactors: [4Fe-4S] cluster
  Evidence for the pathway: by sequence model

Pathway: isopentenyl diphosphate biosynthesis via DXP pathway (isoprenoid biosynthesis) in Acidothermus cellulolyticus (strain ATCC 43068 / DSM 8971 / 11B).
